Reaction: an electron-transfer quinol + an [oxidized DsbA protein] = an electron-transfer quinone + a [reduced DsbA protein]
Mass and charge balanced.
Compounds:
- an electron-transfer quinol (MNXM162252; metacycM:ETR-Quinols), C6H2O2*4, charge 0, SMILES [*]C1=C([*])C(O)=C([*])C([*])=C1O
- an [oxidized DsbA protein] (MNXM744094; metacycM:an-oxidized-DsbA-protein), C10H12N4O4S2*4, charge 0, SMILES [*]N[C@H]1CSSC[C@@H](C([*])=O)NC(=O)[C@H]([*])NC(=O)[C@H]([*])NC1=O
- an electron-transfer quinone (MNXM2824; metacycM:ETR-Quinones), C6O2*4, charge 0, SMILES [*]C1=C([*])C(=O)C([*])=C([*])C1=O
- a [reduced DsbA protein] (MNXM744087; metacycM:a-reduced-DsbA-protein), C10H14N4O4S2*4, charge 0, SMILES [*]N[C@@H](CS)C(=O)N[C@@H]([*])C(=O)N[C@@H]([*])C(=O)N[C@@H](CS)C([*])=O

The same reaction in each source database:
- MetaCyc: a [reduced DsbA protein] + an electron-transfer quinone => an [oxidized DsbA protein] + an electron-transfer quinol

Names: protein dithiol:quinone oxidoreductase DsbB
EC numbers: 1.8.5.9 (protein dithiol:quinone oxidoreductase DsbB)
Source identifiers: MetaCyc RXN-20159
MetaNetX MNXR164627
